P-TEFb.4 complex
Homo sapiens, CORUM

Cyclin K functions as regulatory subunit of CDK9.

Synonyms: transcription elongation factor b.4 complex
Functions: nucleus; DNA-templated transcription elongation; RNA polymerase II CTD heptapeptide repeat kinase activity; positive regulation of DNA-templated transcription
Purification: two hybrid; molecular sieving
Reference: PMID 10574912

Subunits (2):
- CCNK (cyclin K): Cyclin-K
- CDK9 (cyclin dependent kinase 9): Cyclin-dependent kinase 9
